Pathway figure: Expression patterns of the downstream genes in the isoflavone biosynthetic pathway among various seed developmental stages on the basis of RNA-seq data and the results of earlier research
Paper: Differentially Expressed Genes Related to Isoflavone Biosynthesis in a Soybean Mutant Revealed by a Comparative Transcriptomic Analysis. Jung Min Kim, et al. Plants (Basel). 2024 Mar;13(5). PMC10934856, F5

Caption: Expression patterns of the downstream genes in the isoflavone biosynthetic pathway among various seed developmental stages on the basis of RNA-seq data and the results of earlier research. The heatmap displays the relative expression levels of the downstream genes in the isoflavone biosynthetic pathway. The expression data were normalized against the expression of the internal reference gene F-box
